Reaction: dATP + dGMP = dGDP + dADP
Mass and charge balanced.
Compounds:
- dATP (MNXM286; chebi:61404), C10H12N5O12P3, charge -4, SMILES NC1=NC=NC2=C1N=CN2[C@H]1C[C@H](O)[C@@H](COP(=O)([O-])OP(=O)([O-])OP(=O)([O-])[O-])O1
- dGMP (MNXM736654; chebi:57673), C10H12N5O7P, charge -2, SMILES NC1=NC2=C(N=CN2[C@H]2C[C@H](O)[C@@H](COP(=O)([O-])[O-])O2)C(=O)N1
- dGDP (MNXM436; chebi:58595), C10H12N5O10P2, charge -3, SMILES NC1=NC2=C(N=CN2[C@H]2C[C@H](O)[C@@H](COP(=O)([O-])OP(=O)([O-])[O-])O2)C(=O)N1
- dADP (MNXM735047; chebi:57667), C10H12N5O9P2, charge -3, SMILES NC1=NC=NC2=C1N=CN2[C@H]1C[C@H](O)[C@@H](COP(=O)([O-])OP(=O)([O-])[O-])O1

The same reaction in each source database:
- BiGG: DADP C10H12N5O9P2 + DGDP C10H12N5O10P2 = DATP C10H12N5O12P3 + DGMP C10H12N5O7P
- VMH: dATP + dGMP => dADP + dGDP

Names: Deoxyguanylate kinase (dGMP:dATP) (mitochondrial)

Source identifiers: BiGG DGK2m, VMH DGK2m
MetaNetX MNXR97321
